Pathway: XMP biosynthesis via salvage pathway
Organism: Shigella flexneri serotype 5b (strain 8401)

Class: Purine metabolism

Sub-pathway: XMP from xanthine
Step 1 of 1: Xanthine-guanine phosphoribosyltransferase, gene gpt (SFV_0292), UniProt Q0T7Q9, EC 2.4.2.-, 2.4.2.22
  guanine + 5-phospho-alpha-D-ribose 1-diphosphate => GMP + diphosphate [RHEA:25424]
  xanthine + 5-phospho-alpha-D-ribose 1-diphosphate => XMP + diphosphate [RHEA:10800]
  hypoxanthine + 5-phospho-alpha-D-ribose 1-diphosphate => IMP + diphosphate [RHEA:17973]
  Cofactors: Mg(2+)
  Location: Cell inner membrane; Peripheral membrane protein
  Evidence for the pathway: by sequence model
